MNXR176702: L-serine-phosphatidylethanolamine phosphatidyltransferase

Reaction: ethanolamine (MNXM218) + 20:0-18:3-PS (MNXM32597) = PE(20:0/18:3(9Z,12Z,15Z)) (MNXM32596) + L-serine (MNXM737787)
Mass and charge balanced.
Compounds:
- ethanolamine (MNXM218; chebi:57603), C2H8NO, charge 1, SMILES [NH3+]CCO
- 20:0-18:3-PS (MNXM32597; chebi:191348), C44H79NO10P, charge -1, SMILES CC/C=C\C/C=C\C/C=C\CCCCCCCC(=O)O[C@H](COC(=O)CCCCCCCCCCCCCCCCCCC)COP(=O)([O-])OC[C@H]([NH3+])C(=O)[O-]
- PE(20:0/18:3(9Z,12Z,15Z)) (MNXM32596; chebi:171354), C43H80NO8P, charge 0, SMILES CC/C=C\C/C=C\C/C=C\CCCCCCCC(=O)O[C@H](COC(=O)CCCCCCCCCCCCCCCCCCC)COP(=O)(O)OCCN
- L-serine (MNXM737787; chebi:33384), C3H7NO3, charge 0, SMILES [NH3+][C@@H](CO)C(=O)[O-]
EC numbers: 2.7.8.29 (L-serine-phosphatidylethanolamine phosphatidyltransferase)

The same reaction in each source database:
- ModelSEED rxn23688 (L-serine-phosphatidylethanolamine phosphatidyltransferase; L-1-phosphatidylethanolamine:L-serine phosphatidyltransferase; PTDSS2 (gene name); RXN-1382.c.metaexp.CPD-8385_CPD-8398; phosphatidylserine synthase 2; serine-exchange enzyme II): L-Serine + 1-20:0-2-18:3-phosphatidylethanolamine = Aminoethanol + 1-20:0-2-18:3-phosphatidylserine
- ModelSEED rxn37207 (L-serine-phosphatidylethanolamine phosphatidyltransferase; L-1-phosphatidylethanolamine:L-serine phosphatidyltransferase; PTDSS2 (gene name); RXN-1382.e.metaexp.CPD-8385_CPD-8398; phosphatidylserine synthase 2; serine-exchange enzyme II): L-Serine + 1-20:0-2-18:3-phosphatidylethanolamine = Aminoethanol + 1-20:0-2-18:3-phosphatidylserine
